MNXR161960: Phospholipid: diacylglycerol acyltransferase (16:0/20:5(5Z,8Z,11Z,14Z,17Z)/18:2(9Z,12Z))

Reaction: 1,2-Diacyl-sn-glycerol(16:0/20:5(5Z,8Z,11Z,14Z,17Z)) (MNXM1091517) + Phosphatidylethanolamine(18:1(9Z)/18:2(9Z,12Z)) (MNXM1093879) = Triacylglycerol (16:0/20:5(5Z,8Z,11Z,14Z,17Z)/18:2(9Z,12Z)) (MNXM1094181) + 1-Oleoylglycerophosphoethanolamine (Delta 9) (MNXM9584)
Not balanced or not checked.
Compounds:
- 1,2-Diacyl-sn-glycerol(16:0/20:5(5Z,8Z,11Z,14Z,17Z)) (MNXM1091517; biggM:12dgr160205n3)
- Phosphatidylethanolamine(18:1(9Z)/18:2(9Z,12Z)) (MNXM1093879; biggM:pe1819Z182n6)
- Triacylglycerol (16:0/20:5(5Z,8Z,11Z,14Z,17Z)/18:2(9Z,12Z)) (MNXM1094181; biggM:tag160205n3182n6)
- 1-Oleoylglycerophosphoethanolamine (Delta 9) (MNXM9584; biggM:peole_hs), C23H46NO7P, charge 0, SMILES CCCCCCCC/C=C/CCCCCCCC(=O)OCC(O)COP(=O)(O)OCCN

The same reaction in each source database:
- BiGG PLDAGAT_PALM_EPA_LNA_PE_14_c (Phospholipid: diacylglycerol acyltransferase (16:0/20:5(5Z,8Z,11Z,14Z,17Z)/18:2(9Z,12Z))): 1-Acyl-sn-glycero-3-phosphoethanolamine (n-C18:1) + Triacylglycerol (16:0/20:5(5Z,8Z,11Z,14Z,17Z)/18:2(9Z,12Z)) = 1,2-Diacyl-sn-glycerol(16:0/20:5(5Z,8Z,11Z,14Z,17Z)) + Phosphatidylethanolamine(18:1(9Z)/18:2(9Z,12Z))
